Pathway figure: Ligand-dependent EGFR signaling pathways
Paper: Targeting Autophagy for Overcoming Resistance to Anti-EGFR Treatments. Yoojung Kwon, et al. Cancers (Basel). 2019 Sep;11(9):1374. PMC6769649, Figure 3
Automatic matches of the figure's words to Homo sapiens gene names (unchecked): EGF, EGFR, GRB2, SRC, CBL

Caption: Ligand-dependent EGFR signaling pathways. (A) The proteins recruited on tyrosine-phosphorylated EGFR residues are shown. Numbers correspond to amino acids of EGFR. TM denotes transmembrane domain, TK denotes tyrosine kinase domain, and RD denotes regulatory domain. Specific mutations in the kinase domain and regulatory domain of EGFR are shown. Δ denotes deletions. (B) EGFR activates RAS/MAPK and JAK/STAT signaling pathways for cell survival. Activation of PI3K/AKT/mTOR signaling pathway leads to protein synthesis. EGFR activates Phospholipase C gamma (PLCγ), which in turn activates PKC/IKKβ/NF-κB signaling pathway.
